Organism: Escherichia coli K-12
EC: 4.1.99.1
Copies in the complex: 4

## Reactions catalysed
L-Tryptophan => Hydrogen Ion + Indole + 2-Aminoacrylic acid
L-Cysteine => Hydrogen Ion + Hydrogen sulfide + 2-Aminoacrylic acid
L-Cysteine => Hydrogen sulfide + Hydrogen Ion + 2-aminoprop-2-enoate

## Function
Involved in lyase activity. L-tryptophan + H(2)O = indole + pyruvate + NH(3).

Enzyme or complex: tryptophanase / L-cysteine desulfhydrase (Tryptophanase, tnaA, UniProt P0A853)